Relations of Homo sapiens CLXN in Comparative Toxicogenomics Database, through Pathway Commons
Pathway Commons computed the links between genes from records about chemicals. Many just mean that two genes share a chemical or a treatment in the cited papers.

CLXN has its expression controlled by NOG [PMID 27188386].
CLXN is affected by 4,4'-sulfonyldiphenol [PMID 33476716]; Arsenic [PMID 25304211]; CGP 52608 [PMID 28238834]; arsenite(3-) [PMID 23974009]; benzo[a]pyrene [PMID 27901495]; bis(2-ethylhexyl) phthalate [PMID 31163220]; dorsomorphin [PMID 27188386]; testosterone [PMID 33359661]; valproic acid [PMID 24383497, 25979313, 26272509, 27188386, 28001369, 29154799].
CLXN is in a complex with RORA.